Polycomb repressive complex 1, RING1-PCGF4-CBX6-PHC1 variant
Organism: Homo sapiens
Complex Portal accession: CPX-7509
Also called: Canonical PRC1 complex; cPRC1.4 complex; RING1A-BMI1-CBX6-PHC1 complex

E3 ubiquitin-protein ligase that acts as a transcriptional repressor by mediating the monoubiquitination of Lys-119 of histone H2A, compacting chromatin, stalling RNA polymerase II and transcriptionally silencing genes. CBX6 is critical for development, balancing embyronic stem cell pluripotency and differentiation, and is recruited to chromatin independently of H3K27me3.

Properties: The RING1 and PCGF component associate through extensive contacts between partially hydrophilic surfaces of their RING fingers, forming a heterodimeric RING ubiquitin ligase. The Ub-like motif in RING1 binds the CBX protein. Ub-like motifs of PCGF2/4 proteins bind PHC family members. PRC1 aggregates may form in a cooperativity-driven, hierarchical manner, for example through heterodimerization of RING1-RING2. MBT domain (IPR004092) proteins are often found associated with these complexes.

Gene Ontology: chromatin (GO:0000785); heterochromatin formation (GO:0031507); PRC1 complex (GO:0035102); histone ubiquitin ligase activity (H2A-K119 specific) (GO:0140862); negative regulation of DNA-templated transcription (GO:0045892)

Components:
CBX6 (Chromobox protein homolog 6, UniProt O95503)
BMI1 (Polycomb complex protein BMI-1, UniProt P35226)
PHC1 (Polyhomeotic-like protein 1, UniProt P78364)
RING1 (E3 ubiquitin-protein ligase RING1, UniProt Q06587)

EC: 2.3.2.27
Evidence: biological system reconstruction evidence based on inference from background scientific knowledge used in manual assertion (ECO:0005547)
References: PMID 29089522, PMID 33202645, PMID 26711500, PMID 28087428, PMID 34009336, PMID 34680880